Curated chemical-gene interactions, Comparative Toxicogenomics Database
Organism: Rattus norvegicus

Effects on cell and tissue processes:
- [the compound results in increased abundance of Reactive Oxygen Species] which results in decreased cerebral cortex development, in Fetus, Cerebral Cortex, Neurons (PMID 30590852)
- the compound results in decreased dendrite arborization, in Cerebral Cortex, Neurons, Cells, Cultured (PMID 30590852)
- Acetylcysteine inhibits the reaction [the compound results in decreased dendrite arborization], in Cerebral Cortex, Neurons, Cells, Cultured (PMID 30590852)
- the compound results in increased positive regulation of reactive oxygen species biosynthetic process, in Cerebral Cortex, Neurons, Cells, Cultured (PMID 30590852)
- Acetylcysteine inhibits the reaction [the compound results in increased positive regulation of reactive oxygen species biosynthetic process], in Cerebral Cortex, Neurons, Cells, Cultured (PMID 30590852)

Compound: 3,5-dimethylaniline (MeSH C514328)
